L-methionine biosynthesis via salvage pathway in Streptomyces avermitilis (strain ATCC 31267 / DSM 46492 / JCM 5070 / NBRC 14893 / NCIMB 12804 / NRRL 8165 / MA-4680)

Class: Amino-acid biosynthesis

Sub-pathway: L-methionine from S-methyl-5-thio-alpha-D-ribose 1-phosphate
Step 3 of 6: Enolase-phosphatase E1, gene mtnC (SAV_6660), UniProt Q828K9, EC 3.1.3.77
  5-methylsulfanyl-2,3-dioxopentyl phosphate + H2O = 1,2-dihydroxy-5-(methylsulfanyl)pent-1-en-3-one + phosphate [RHEA:21700]
  Cofactors: Mg(2+)
  Function: Bifunctional enzyme that catalyzes the enolization of 2,3-diketo-5-methylthiopentyl-1-phosphate (DK-MTP-1-P) into the intermediate 2-hydroxy-3-keto-5-methylthiopentenyl-1-phosphate (HK-MTPenyl-1-P), which is then dephosphorylated to form the acireductone 1,2-dihydroxy-3-keto-5-methylthiopentene (DHK-MTPene).
  Evidence for the pathway: by sequence model
Step 4 of 6: Enolase-phosphatase E1, gene mtnC (SAV_6660), UniProt Q828K9, EC 3.1.3.77
  5-methylsulfanyl-2,3-dioxopentyl phosphate + H2O = 1,2-dihydroxy-5-(methylsulfanyl)pent-1-en-3-one + phosphate [RHEA:21700]
  Cofactors: Mg(2+)
  Function: Bifunctional enzyme that catalyzes the enolization of 2,3-diketo-5-methylthiopentyl-1-phosphate (DK-MTP-1-P) into the intermediate 2-hydroxy-3-keto-5-methylthiopentenyl-1-phosphate (HK-MTPenyl-1-P), which is then dephosphorylated to form the acireductone 1,2-dihydroxy-3-keto-5-methylthiopentene (DHK-MTPene).
  Evidence for the pathway: by sequence model
Step 5 of 6: Acireductone dioxygenase, gene mtnD (SAV_6661), UniProt Q828K8, EC 1.13.11.54, 1.13.11.53
  1,2-dihydroxy-5-(methylsulfanyl)pent-1-en-3-one + O2 = 3-(methylsulfanyl)propanoate + CO + formate + 2 H(+) [RHEA:14161]
  1,2-dihydroxy-5-(methylsulfanyl)pent-1-en-3-one + O2 = 4-methylsulfanyl-2-oxobutanoate + formate + 2 H(+) [RHEA:24504]
  Cofactors: Fe(2+), Ni(2+)
  Function: Catalyzes 2 different reactions between oxygen and the acireductone 1,2-dihydroxy-3-keto-5-methylthiopentene (DHK-MTPene) depending upon the metal bound in the active site. Fe-containing acireductone dioxygenase (Fe-ARD) produces formate and 2-keto-4-methylthiobutyrate (KMTB), the alpha-ketoacid precursor of methionine in the methionine recycle pathway. Ni-containing acireductone dioxygenase (Ni-ARD) produces methylthiopropionate, carbon monoxide and formate, and does not lie on the methionine recycle pathway.
  Evidence for the pathway: by sequence model
